Mechanism by which PCSK9 regulates lipid metabolism
PCSK9 Manipulates Lipid Metabolism and the Immune Microenvironment in Cancer. Chaochu Cui, et al. Onco Targets Ther. 2025;18(NA). PMC11956896, F1

The mechanism by which PCSK9 regulates lipid metabolism. The level of PCSK9 on the cell surface is influenced by blood cholesterol levels. After undergoing maturation through Golgi modifications, PCSK9 becomes active on the cell membrane surface. It then binds to the low-density lipoprotein receptor (LDLR) and facilitates its degradation via lysosomal pathways. Additionally, PCSK9 plays a role in modulating the expression of SREBP-2, ApoER2, and HMG-CoA reductase, thereby impacting the accumulation of lipids within cells

Possible Homo sapiens genes, matched automatically to the figure's text: LDLR, CD36, PCSK9
